Reaction catalysed:
- Specific cleavage of Arg-|-Ile bond in Factor X to form Factor Xa

This is EC 3.4.22.26, cancer procoagulant.
Class: Hydrolases (EC 3.-.-.-) > Acting on peptide bonds (peptidases) (EC 3.4.-.-) > Cysteine endopeptidases (EC 3.4.22.-)
Comments:
- Apparently produced only by malignant and fetal cells.
